4-Hydroxy-1-(3-pyridinyl)-1-butanone (cpd20819) in ModelSEED biochemistry

formula C9H11NO2, charge 0, mass 165.0; SMILES O=C(CCCO)c1cccnc1; InChIKey KTXUGZHJVRHQGP-UHFFFAOYSA-N

KEGG C19565

Formed in:
- 4-(Nitrosoamino)-1-(3-pyridinyl)-1-butanone <=> N2 + 4-Hydroxy-1-(3-pyridinyl)-1-butanone (rxn16272)
Consumed in:
- 4-Hydroxy-1-(3-pyridinyl)-1-butanone => 3-Succinoylpyridine (rxn16275)